Relations of Homo sapiens OR14J1 in Comparative Toxicogenomics Database, through Pathway Commons

OR14J1 is affected by benzo[a]pyrene [PMID 27901495]; crocidolite asbestos [PMID 17331233]; disodium selenite [PMID 18175754].